Pathway figure: Summary of inhibitory effects of LY294002 on the PI3K/Akt signaling pathway and ABC transporters that characterize stem cells
Paper: Versatile inhibitory effects of the flavonoid-derived PI3K/Akt inhibitor, LY294002, on ATP-binding cassette transporters that characterize stem cells. Yasuo Imai, et al. Clin Transl Med. 2012;1:24-24. PMC3560972, Figure 5
Candidate Homo sapiens genes, from OCR of the figure and alias matching: AKT1, PIK3CB, AKT3, PIK3R3, AKT2, PIK3CG, ABCG2, ABCB1, PIK3CD, PIK3R6, CD9, PIK3R5, PIK3CA, PIK3R4, MTOR
